Receptor: RBP4
Organism: Homo sapiens
Protein name: Retinol-binding protein 4

Ligands in cell-cell communication lists:
- Vitamin A: listed by MEBOCOST; metabolite transporter